# ycgB

Organism: Escherichia coli K-12 MG1655
Source: RegulonDB 14.5
Location: 1235709-1237241, reverse strand
Promoter sequences: the transcription start is the capital letter

Genes in order:
1. ycgB (b1188): PF04293 family protein YcgB

Transcription units:
- ycgB, from promoter ycgBp, start -44 from ycgB, sequence atcgcaaagaaaaaaattctccggcgacgcggtttttaacaggtgttctatgcttgaaatGaggtgctccacacagagagc; activated by ppGpp. Weak evidence.
